ripply1 (ZFIN:ZDB-GENE-060113-1)
GO-CAM causal activity model. Organism: Danio rerio.

Annotated activities:
- ripply1 acts causally upstream of or within somitogenesis [genetic interaction: PMID 24284210]
- ripply1 acts causally upstream of or within somite specification [mutant phenotype: PMID 16326386]
- ripply1 acts causally upstream of or within regulation of skeletal muscle tissue development [mutant phenotype: PMID 25725067]
- ripply1 acts causally upstream of or within embryonic pattern specification [mutant phenotype: PMID 16326386]
- ripply1 has protein binding; input tbx6 [physical interaction: PMID 25259583]
Other statements:
- ripply1 (located in nucleus) [direct assay: PMID 16326386]